SerotoninDopamin signalling
Organism: Homo sapiens
Source: CellChatDB v2

Ligand -> receptor pairs (+ joins subunits):
- 5-HT-DOPA (made or released through DDC) -> HTR1A (non-protein signaling)
- 5-HT-DOPA (made or released through DDC) -> HTR1B (non-protein signaling)
- 5-HT-DOPA (made or released through DDC) -> HTR1D (non-protein signaling)
- 5-HT-DOPA (made or released through DDC) -> HTR1E (non-protein signaling)
- 5-HT-DOPA (made or released through DDC) -> HTR1F (non-protein signaling)
- 5-HT-DOPA (made or released through DDC) -> HTR2A (non-protein signaling)
- 5-HT-DOPA (made or released through DDC) -> HTR2B (non-protein signaling)
- 5-HT-DOPA (made or released through DDC) -> HTR2C (non-protein signaling)
- 5-HT-DOPA (made or released through DDC) -> HTR3A (non-protein signaling)
- 5-HT-DOPA (made or released through DDC) -> HTR3B (non-protein signaling)
- 5-HT-DOPA (made or released through DDC) -> HTR3C (non-protein signaling)
- 5-HT-DOPA (made or released through DDC) -> HTR3D (non-protein signaling)
- 5-HT-DOPA (made or released through DDC) -> HTR3E (non-protein signaling)
- 5-HT-DOPA (made or released through DDC) -> HTR4 (non-protein signaling)
- 5-HT-DOPA (made or released through DDC) -> HTR5A (non-protein signaling)
- 5-HT-DOPA (made or released through DDC) -> HTR6 (non-protein signaling)
- 5-HT-DOPA (made or released through DDC) -> HTR7 (non-protein signaling)
- 5-HT-DOPA (made or released through DDC) -> DRD1 (non-protein signaling)
- 5-HT-DOPA (made or released through DDC) -> DRD2 (non-protein signaling)
- 5-HT-DOPA (made or released through DDC) -> DRD3 (non-protein signaling)
- 5-HT-DOPA (made or released through DDC) -> DRD4 (non-protein signaling)
- 5-HT-DOPA (made or released through DDC) -> DRD5 (non-protein signaling)

Ligand-side genes: DDC (Aromatic-L-amino-acid decarboxylase)
Receptor genes: DRD1 (Dopamine receptor D1); DRD2 (Dopamine receptor D2); DRD3 (Dopamine receptor D3); DRD4 (Dopamine receptor D4); DRD5 (Dopamine receptor D5); HTR1A (5-hydroxytryptamine receptor 1A); HTR1B (5-hydroxytryptamine receptor 1B); HTR1D (5-hydroxytryptamine receptor 1D); HTR1E (5-hydroxytryptamine receptor 1E); HTR1F (5-hydroxytryptamine receptor 1F); HTR2A (5-hydroxytryptamine receptor 2A); HTR2B (5-hydroxytryptamine receptor 2B); HTR2C (5-hydroxytryptamine receptor 2C); HTR3A (5-hydroxytryptamine receptor 3A); HTR3B (5-hydroxytryptamine receptor 3B); HTR3C (5-hydroxytryptamine receptor 3C); HTR3D (5-hydroxytryptamine receptor 3D); HTR3E (5-hydroxytryptamine receptor 3E); HTR4 (5-hydroxytryptamine receptor 4); HTR5A (5-hydroxytryptamine receptor 5A); HTR6 (5-hydroxytryptamine receptor 6); HTR7 (5-hydroxytryptamine receptor 7)